Organism: Yersinia pestis (strain Pestoides F)

Member: 3-ketoacyl-CoA thiolase, gene fadA (YPDSF_3387), UniProt A4TR28, EC 2.3.1.16
  an acyl-CoA + acetyl-CoA = a 3-oxoacyl-CoA + CoA [RHEA:21564]
  Location: Cytoplasm
  Evidence for the pathway: by sequence model
Member: Fatty acid oxidation complex subunit alpha, gene fadB (YPDSF_3386), UniProt A4TR27, EC 4.2.1.17, 5.1.2.3, 5.3.3.8, 1.1.1.35
  a (3S)-3-hydroxyacyl-CoA + NAD(+) = a 3-oxoacyl-CoA + NADH + H(+) [RHEA:22432]
  a (3S)-3-hydroxyacyl-CoA = a (2E)-enoyl-CoA + H2O [RHEA:16105]
  a 4-saturated-(3S)-3-hydroxyacyl-CoA = a (3E)-enoyl-CoA + H2O [RHEA:20724]
  (3S)-3-hydroxybutanoyl-CoA = (3R)-3-hydroxybutanoyl-CoA [RHEA:21760]
  a (3Z)-enoyl-CoA = a 4-saturated (2E)-enoyl-CoA [RHEA:45900]
  a (3E)-enoyl-CoA = a 4-saturated (2E)-enoyl-CoA [RHEA:45228]
  Function: Involved in the aerobic and anaerobic degradation of long-chain fatty acids via beta-oxidation cycle. Catalyzes the formation of 3-oxoacyl-CoA from enoyl-CoA via L-3-hydroxyacyl-CoA. It can also use D-3-hydroxyacyl-CoA and cis-3-enoyl-CoA as substrate.
  Evidence for the pathway: by sequence model
Member: 3-ketoacyl-CoA thiolase, gene fadI (YPDSF_2014), UniProt A4TM83, EC 2.3.1.16
  an acyl-CoA + acetyl-CoA = a 3-oxoacyl-CoA + CoA [RHEA:21564]
  Location: Cytoplasm
  Function: Catalyzes the final step of fatty acid oxidation in which acetyl-CoA is released and the CoA ester of a fatty acid two carbons shorter is formed.
  Evidence for the pathway: by sequence model
Member: Fatty acid oxidation complex subunit alpha, gene fadJ (YPDSF_2013), UniProt A4TM82, EC 4.2.1.17, 5.1.2.3, 1.1.1.35
  a (3S)-3-hydroxyacyl-CoA = a (2E)-enoyl-CoA + H2O [RHEA:16105]
  a 4-saturated-(3S)-3-hydroxyacyl-CoA = a (3E)-enoyl-CoA + H2O [RHEA:20724]
  a (3S)-3-hydroxyacyl-CoA + NAD(+) = a 3-oxoacyl-CoA + NADH + H(+) [RHEA:22432]
  (3S)-3-hydroxybutanoyl-CoA = (3R)-3-hydroxybutanoyl-CoA [RHEA:21760]
  Location: Cytoplasm
  Function: Catalyzes the formation of a hydroxyacyl-CoA by addition of water on enoyl-CoA. Also exhibits 3-hydroxyacyl-CoA epimerase and 3-hydroxyacyl-CoA dehydrogenase activities.
  Evidence for the pathway: by sequence model

Pathway: fatty acid beta-oxidation (lipid metabolism) in Yersinia pestis (strain Pestoides F).
